Organism: Homo sapiens
Category: Metabolite Pathway / Drug Action

Proteins
Nuclear factor NF-kappa-B p105 subunit (NFKB1, P19838); Inositol 1,4,5-trisphosphate receptor type 1 (ITPR1, Q14643); Protein kinase C alpha type (PRKCA, P17252); Voltage-dependent P/Q-type calcium channel subunit alpha-1A (CACNA1A, O00555); Voltage-dependent L-type calcium channel subunit beta-1 (CACNB1, Q02641); Voltage-dependent calcium channel subunit alpha-2/delta-2 (CACNA2D2, Q9NY47); Histamine H1 receptor (HRH1, P35367); Phospholipase

Genes in the diagram
PRKCB, GNAQ, PLCB1

Compounds and other labels in the diagram
Antigen; Calcium; diacylglycerol; Histamine; Hydroxyzine; Inhibition; Inositol 1,4,5-trisphosphate; Phosphatidylinositol 4,5-bisphosphate; Protein

Description
Hydroxyzine is a first-generation ethanolamine H1-antihistamine. H1-antihistamines interfere with the agonist action of histamine at the H1 receptor and are administered to attenuate inflammatory process in order to treat conditions such as allergic rhinitis, allergic conjunctivitis, and urticaria. Reducing the activity of the NF-κB immune response transcription factor through the phospholipase C and the phosphatidylinositol (PIP2) signalling pathways also decreases antigen presentation and the expression of pro-inflammatory cytokines, cell adhesion molecules, and chemotactic factors. Furthermore, lowering calcium ion concentration leads to increased mast cell stability which reduces further histamine release. First-generation antihistamines readily cross the blood-brain barrier and cause sedation and other adverse central nervous system (CNS) effects (e.g. nervousness and insomnia). Second-generation antihistamines are more selective for H1-receptors of the peripheral nervous system (PNS) and do not cross the blood-brain barrier. Consequently, these newer drugs elicit fewer adverse drug reactions.

References
PMID 22035879, PMID 7913608, PMID 2174351, PMID 29126136, PMID 11118617, PMID 10760467, PMID 9628581, PMID 7945203, PMID 7852357, PMID 7500840, PMID 11176968, PMID 10049321, PMID 8898206, PMID 1385409, PMID 1309651, PMID 7916667, PMID 9880589, PMID 10766861, PMID 10762351

Pathway: Hydroxyzine H1-Antihistamine Immune Response Action Pathway (SMP0175076)